3-phenylpropyl isothiocyanate
Homo sapiens, Comparative Toxicogenomics Database, MeSH C093849

Effects on cell and tissue processes:
- 3-phenylpropyl isothiocyanate inhibits the reaction [4-(N-methyl-N-nitrosamino)-1-(3-pyridyl)-1-butanone results in increased cellular response to DNA damage stimulus], in Liver, Cell Line (PMID 25075717, 25221795)
